MNXR115235: 3'-nucleotidase

Reaction: a ribonucleoside 3'-phosphate + H2O = a ribonucleoside + phosphate
Not balanced or not checked.
Compounds:
- a ribonucleoside 3'-phosphate (MNXM726502; chebi:13197), C5H8O7P*, charge -2, SMILES [*][C@@H]1O[C@H](CO)[C@@H](OP(=O)([O-])[O-])[C@H]1O
- H2O (WATER; mnx:WATER), H2O, charge 0, SMILES [H]O[H]
- a ribonucleoside (MNXM730837; chebi:18254), C5H9O4*, charge 0, SMILES [*][C@@H]1O[C@H](CO)[C@@H](O)[C@H]1O
- phosphate (MNXM9; chebi:43474), HO4P, charge -2, SMILES [H]OP(=O)([O-])[O-]
EC numbers: 3.1.3.6 (3'-nucleotidase)

The same reaction in each source database:
- MetaCyc 3-NUCLEOTID-RXN: a ribonucleoside 3'-phosphate + H2O => a ribonucleoside + phosphate
- Rhea 10144: a ribonucleoside 3'-phosphate + H2O = a ribonucleoside + phosphate
